# 3-Oxo-3-phenylpropanoate
KEGG compound C07114
Also called: Benzoylacetate; 3-Oxo-3-phenylpropionate; 3-Oxo-3-phenylpropionic acid

## Properties
  Formula: C9H8O3
  Exact mass: 164.0473
  Mol weight: 164.16

## Reactions
  3-Oxo-3-phenylpropanoate + CoA + ATP <=> Diphosphate + Benzoylacetyl-CoA + AMP (R05452, EC 6.2.1.-)
  2 ATP + Acetophenone + HCO3- + H2O + H+ <=> 2 ADP + 2 Orthophosphate + 3-Oxo-3-phenylpropanoate (R05453, EC 6.4.1.8)

## Pathways
  Ethylbenzene degradation (map00642)
  Microbial metabolism in diverse environments (map01120)
  Degradation of aromatic compounds (map01220)

## Cross-references
  CAS: 29285-17-4 614-20-0
  PubChem: 9325
  ChEBI: 28759
  J-GLOBAL: J2.764.895I
